Enzyme: ribonuclease P
EC 3.1.26.5
Class: Hydrolases > Acting on ester bonds > Endoribonucleases producing 5'-phosphomonoesters
Also called: RNase P

Reaction:
* Endonucleolytic cleavage of RNA, removing 5'-extranucleotides from tRNA precursor

Comment:
* An RNA-containing enzyme, essential for tRNA processing; generates 5'-termini or mature tRNA molecules.

Orthologs:
* ribonuclease P/MRP protein subunit POP8 (POP8, K14528): budding yeast POP8
* ribonuclease P protein component, mitochondrial (RPM2, K14533): budding yeast RPM2
* ribonuclease P/MRP protein subunit POP6 (POP6, K14524): budding yeast POP6
* ribonuclease P/MRP protein subunit POP5 (POP5, K03537): human POP5; budding yeast POP5; Arabidopsis EMB1687
* ribonuclease P/MRP protein subunit POP7 (POP7, RPP2, K14526): budding yeast POP7
* ribonuclease P protein component (rnpA, K03536): E. coli rnpA
* RNA-free ribonuclease P (K09006)
* ribonuclease P protein subunit RPR2 (RPR2, RPP21, K03540): human RPP21; budding yeast RPR2
* ribonucleases P/MRP protein subunit RPP40 (RPP40, K14530): human RPP40
* ribonucleases P/MRP protein subunit RPP25 (RPP25, K14525): human RPP25L, RPP25
* ribonuclease P/MRP protein subunit RPP20 (RPP20, POP7, K14527): human POP7
* ribonuclease P/MRP protein subunit POP3 (POP3, K14522): budding yeast POP3
* ribonuclease P protein subunit POP4 (POP4, RPP29, K03538): human POP4; budding yeast POP4; Arabidopsis POP4
* ribonuclease P/MRP protein subunit RPP1 (RPP1, RPP30, K03539): human RPP30; budding yeast RPP1; Arabidopsis GAF1
* ribonuclease P/MRP protein subunit POP1 (POP1, K01164): human POP1; budding yeast POP1; Arabidopsis POP1
* proteinaceous RNase P (PRORP, K18213): Arabidopsis PRORP2, PRORP1, PRORP3
* ribonucleases P/MRP protein subunit RPP38 (RPP38, K14523): human RPP38
* ribonuclease P protein subunit RPP14 (RPP14, K14529): human RPP14

History:
* EC 3.1.26.5 created 1978, modified 1982

References:
* Bikoff EK and Gefter ML. In vitro synthesis of transfer RNA. I. Purification of required components. J Biol Chem 250:6240-7 (1975) PMID:1099089
* Bikoff EK et al. In vitro synthesis of transfer RNA. II. Identification of required enzymatic activities. J Biol Chem 250:6248-55 (1975) PMID:1099090
* Robertson HD et al. Purification and properties of a specific Escherichia coli ribonuclease which cleaves a tyrosine transfer ribonucleic acid presursor. J Biol Chem 247:5243-51 (1972) PMID:4560501
